# 6-Bromo-2-naphthol
KEGG compound C14352

[Properties]
* Formula: C10H7BrO
* Exact mass: 221.968
* Mol weight: 223.066

[Cross-references]
* CAS: 15231-91-1
* PubChem: 17395352
* ChEBI: 34466
* NIKKAJI: J30.407G
